# Z-Z:*-P1a:*-*
KEGG reaction class RC02878 (atom-type changes at the reaction centre, the different atoms and the matched atoms)

Substrate-product pairs:
  Hydrogen selenide / Selenophosphoric acid

Reactions:
  ATP + Hydrogen selenide + H2O <=> AMP + Selenophosphoric acid + Orthophosphate (R03595)

Pathways:
  Selenocompound metabolism (rn00450)
  Metabolic pathways (rn01100)

Orthologs:
  selenide, water dikinase [EC:2.7.9.3] (K01008)
